Pathway figure: Metabolic Alterations Induce Oxidative Stress in Diabetic and Failing Hearts: Different Pathways, Same Outcome
Paper: Metabolic Alterations Induce Oxidative Stress in Diabetic and Failing Hearts: Different Pathways, Same Outcome. David Roul, et al. Antioxid Redox Signal. 2015 Jun 10;22(17):1502-1514. PMC4449624, FIG. 3.

Caption: Hyperglycemia- and hyperlipidemia-induced cardiomyocyte cytoplasmic ROS generation in dCM. Glucose enters cardiomyocytes via the SGLT1. The oxPPP provides NADPH for NADPH oxidase (Nox2), which generates superoxide (O2•−). Nox2 needs the translocation of subunit P47phox to the membrane to be activated. The activation of the signaling pathway PCKβ2–small GTPase Ras-related C3 botulinum toxin substrate 1 (Rac1) by high glucose concentration induces this translocation. PKCβ2 is also activated by a positive feedback loop involving the RhoA/Rho kinase (ROCK) pathway and the overexpression of the iNOS. CaMKII hyper-phosphorylation caused by elevated intracellular calcium (Ca2+) concentration is also probably involved in PCKβ2 activation. Finally, hyperglycemia also contributes to the generation of AGE that, through their receptor RAGE, induces oxidative stress. When present at high concentrations, LCFA can be reduced in peroxisomes before entering the mitochondria, thus generating H2O2. AGE, advanced glycation end-products; CaMKII, calcium/calmodulin dependent kinase II; dCM, diabetic cardiomyopathy; G-6-P, glucose-6-phosphate; G6PD, G-6-P dehydrogenase; H2O2, hydrogen peroxide; iNOS, inducible nitric oxide synthase; LCFA, long chain fatty acids; NCX, sodium-calcium exchanger; NHE, sodium-proton exchanger; NO, nitric oxide; ONOO−, peroxynitrite; PCKβ2, protein kinase C β2; ROS, reactive oxygen species; SGLT1, sodium/glucose co-transporter.
